asarone
Rattus norvegicus, Comparative Toxicogenomics Database, MeSH C012195

Interactions in context:
- asarone inhibits the reaction [[lead acetate results in increased abundance of Lead] which results in decreased expression of ARC mRNA] (PMID 27936013)
- asarone inhibits the reaction [[lead acetate results in increased abundance of Lead] which results in decreased expression of ARC protein] (PMID 27936013)
- asarone inhibits the reaction [[lead acetate results in increased abundance of Lead] which results in decreased expression of GRIN2B protein] (PMID 27936013)
- asarone inhibits the reaction [[lead acetate results in increased abundance of Lead] which results in decreased expression of WNT7A mRNA] (PMID 27936013)
- asarone inhibits the reaction [[lead acetate results in increased abundance of Lead] which results in decreased expression of WNT7A protein] (PMID 27936013)

Effects on cell and tissue processes:
- asarone inhibits the reaction [[lead acetate results in increased abundance of Lead] which results in decreased dendritic spine development], in CA1 Region, Hippocampal, Dentate Gyrus, Neurons, Dendrites (PMID 27936013)
- asarone inhibits the reaction [[lead acetate results in increased abundance of Lead] which results in decreased learning or memory], in Hippocampus (PMID 27936013)
